Storage Temperature Alters the Expression of Differentiation-Related Genes in Cultured Oral Keratinocytes
Storage Temperature Alters the Expression of Differentiation-Related Genes in Cultured Oral Keratinocytes. Tor Paaske Utheim, et al. PLoS One. 2016;11(3):e0152526. PMC4811429, Fig 6

Pathway elements marked in red are significantly downregulated at 37°C. There is no upregulation of pathway elements.

Candidate Homo sapiens genes, from OCR of the figure and alias matching: SHH, HHIP, GRK2, ARRB2, SUFU, GSK3B
